Pathway figure: p27, The Cell Cycle and Alzheimer´s Disease
Paper: p27, The Cell Cycle and Alzheimer´s Disease. Ana García-Osta, et al. Int J Mol Sci. 2022 Feb;23(3):1211. PMC8835212, F3
Text mining of the figure suggests these Homo sapiens genes: ANGPT1, ANGPT2, ANGPT4, AREG, BDNF, CSF1, EFNA1, EFNA2, EFNA3, EFNA4, EFNA5, EGF, EREG, FGF1, FGF10, FGF16, FGF17, FGF18, FGF19, FGF2, FGF20, FGF21, FGF22, FGF23, FGF3, FGF4, FGF5, FGF6, FGF7, FGF8, FGF9, FLT3LG, HGF, IGF1, IGF2, INS, KITLG, NGF, NTF3, NTF4, PDGFA, PDGFB, PDGFC, PDGFD, PGF, TGFA, VEGFA, VEGFB, VEGFC, VEGFD, SGK1, MTOR, RPTOR, PRKAA1, PRKAA2, PRKAB1, PRKAB2, PRKAG1, PRKAG2, PRKAG3, IFI27, PSMD9, ZNRD2, DCTN6, TMED7, H3P23, EPHB2, MAPK1, MAPK3, AKT1, AKT2, AKT3, RBFOX1

Caption: Insulin or growth factors can stimulate tyrosine kinase inducing the activation of the MERK-ERK and PI3K-AKT pathways. The activation of the MERK-ERK pathway stimulates p27Kip1 phosphorylation at Thr187, which induces its degradation. Its phosphorylation at Thr198 produces p27Kip1 cytoplasmic retention. The MERK-ERK pathway can be inhibited by p35 and the CDK5 complex. The activation of the PI3K-AKT pathway causes mTORC1 activation and causes phosphorylation at Thr157 through SGK1. Furthermore, AKT can phosphorylate at Thr198 and Thr157, which causes p27Kip1 cytoplasmic retention. AKT at a nuclear level phosphorylates Ser10, promoting p27kip1 nuclear export and can induce the inhibition of FoxO1 TFs and repress the gene expression of p27Kip1. A metabolic or energetic stress condition induces mTORCR1 inhibition by the induction of p27Kip1 binding to LAMTORCR1 and AMPK pathway activation. In addition, AMPK phosphorylates p27Kip1 at Thr198.
